H2bc21 (MGI:MGI:2448415)
GO-CAM causal activity model. Organism: Mus musculus.

Annotated activities:
- H2bc21 has protein binding; input Wdtc1 [physical interaction: PMID 17767906]